Relations of Homo sapiens PPIL3 in HumanCyc, through Pathway Commons
These relations were computed from reaction records, so a cited paper may support only one of the underlying steps.

PPIL3 controls consumption of peptidylproline (omega=180).
PPIL3 controls production of peptidylproline (omega=0).